Chlorobactene (cpd14638) in ModelSEED biochemistry

formula C40H52, charge 0, mass 532.0; SMILES CC(C)=CCC/C(C)=C/C=C/C(C)=C/C=C/C(C)=C/C=C/C=C(C)/C=C/C=C(C)/C=C/c1c(C)ccc(C)c1C; InChIKey VJASLAGEYVTOGS-IQAIWTHGSA-N

Synonyms: phi,psi-carotene

KEGG C15908; MetaCyc CPD-20625

Formed in:
- gamma-Carotene => 4 H+ + Chlorobactene (rxn07372)
- gamma-Carotene + 2 Acceptor <=> Chlorobactene + 2 Donor-H2 (rxn48524)
Consumed in:
- H2O + Chlorobactene <=> Hydroxychlorobactene (rxn07374, EC 4.2.1.131)
- Chlorobactene => beta-Isorenieratene (rxn46502, EC 5.5.1.M8)